Chvl regulon
Rhodobacter sphaeroides 2.4.1, RegPrecise 3

Regulator family: OmpR
Regulator locus tag: RSP_1681
Regulog: Chvl - Rhodobacterales
Regulator type: Transcription factor
Size: 6 genes in 1 operons
Method: comparative genomics reconstruction; positions are relative to the first gene's start codon

Regulated operons:
Operon chvI-chvG-Jann_0538-manX-RSP_1685-phbH
  Site: GATTCG-(12)-GATTCC at -81 (score 7.3)
  chvI (RSP_1681): DNA-binding response regulator ChvI
  chvG (RSP_1682): Sensor histidine kinase ChvG (EC 2.7.3.-)
  Jann_0538 (RSP_1683): HPr kinase/phosphorylase (EC 2.7.1.-) (EC 2.7.4.-)
  manX (RSP_1684): Uncharacterized P-loop ATPase protein UPF0042
  RSP_1685: PTS system IIA component, mannose/fructose/sorbose (Man) family
  phbH (RSP_1686): Phosphocarrier protein HPr EC=2.7.11.-
